Relations of Homo sapiens SIGLEC5 in Comparative Toxicogenomics Database, through Pathway Commons

SIGLEC5 is affected by Arsenic Trioxide [PMID 25258189]; bleomycin A5 [PMID 21040473]; cisplatin [PMID 27594783]; ethyl methanesulfonate [PMID 23649840]; formaldehyde [PMID 23649840]; methyl methanesulfonate [PMID 23649840]; paracetamol [PMID 17093179]; sulforaphane [PMID 26833863]; valproic acid [PMID 29154799].